Organism: Lactobacillus sakei subsp. sakei 23K
Source: RegPrecise 3
Regulator type: RNA regulatory element
Size: 1 genes in 1 operons
Method: comparative genomics reconstruction; positions are relative to the first gene's start codon

Regulated operons:
- ileS. Element: AACAGACAATAACAA... at -253 (score 98.7). Genes: ileS (LSA0756): Isoleucyl-tRNA synthetase (EC 6.1.1.5).

Regulon: T-box(Ile) regulon
Biological process: Amino acid metabolism
Effector: Ile-tRNA
Regulator family: RF00230
Regulog: T-box(Ile) - Lactobacillaceae
